phenanthrene
Ovis aries, Comparative Toxicogenomics Database, MeSH C031181

Phenanthrene results in decreased activity of protein:
- PTGS2 (PMID 12163478)
